# SLC6A6+GAD2
Organism: Homo sapiens

Receptors in cell-cell communication lists:
1. GABBR1 (Gamma-aminobutyric acid type B receptor subunit 1): listed by CellChatDB v2; GABA-B signalling; non-protein signaling; PMID 32871173, 30541966
2. GABBR2 (Gamma-aminobutyric acid type B receptor subunit 2): listed by CellChatDB v2; GABA-B signalling; non-protein signaling; PMID 32871173, 30541966
3. GABRA1+GABRB2: listed by CellChatDB v2; GABA-A signalling; non-protein signaling; PMID 34417930, 23038269
4. GABRA1+GABRB2+GABRD: listed by CellChatDB v2; GABA-A signalling; non-protein signaling; PMID 34417930, 23038269
5. GABRA1+GABRB2+GABRG2: listed by CellChatDB v2; GABA-A signalling; non-protein signaling; PMID 34417930, 23038269
6. GABRA1+GABRB3: listed by CellChatDB v2; GABA-A signalling; non-protein signaling; PMID 34417930, 23038269
7. GABRA1+GABRB3+GABRG2: listed by CellChatDB v2; GABA-A signalling; non-protein signaling; PMID 34417930, 23038269
8. GABRA2+GABRB3+GABRG2: listed by CellChatDB v2; GABA-A signalling; non-protein signaling; PMID 34417930, 23038269
9. GABRA3+GABRB3+GABRE: listed by CellChatDB v2; GABA-A signalling; non-protein signaling; PMID 34417930, 23038269
10. GABRA3+GABRB3+GABRG2: listed by CellChatDB v2; GABA-A signalling; non-protein signaling; PMID 34417930, 23038269
11. GABRA3+GABRB3+GABRQ: listed by CellChatDB v2; GABA-A signalling; non-protein signaling; PMID 34417930, 23038269
12. GABRA4+GABRB2+GABRD: listed by CellChatDB v2; GABA-A signalling; non-protein signaling; PMID 34417930, 23038269
13. GABRA4+GABRB3+GABRD: listed by CellChatDB v2; GABA-A signalling; non-protein signaling; PMID 34417930, 23038269
14. GABRA4+GABRB3+GABRG2: listed by CellChatDB v2; GABA-A signalling; non-protein signaling; PMID 34417930, 23038269
15. GABRA5+GABRB3+GABRG2: listed by CellChatDB v2; GABA-A signalling; non-protein signaling; PMID 34417930, 23038269
16. GABRA6+GABRB3+GABRD: listed by CellChatDB v2; GABA-A signalling; non-protein signaling; PMID 34417930, 23038269
17. GABRA6+GABRB3+GABRG2: listed by CellChatDB v2; GABA-A signalling; non-protein signaling; PMID 34417930, 23038269